Relations of Homo sapiens CYP2U1 in PathBank, through Pathway Commons
These relations were computed from reaction records, so a cited paper may support only one of the underlying steps.

CYP2U1 catalyses a step that follows the step catalysed by FADS1.
CYP2U1 catalyses a step that precedes the step catalysed by BCHE; CES1; CES2; MINPP1.